# Rho-type GTPase-activating protein 1/2
KEGG ortholog K19839
Symbol: RGA1_2

Pathways:
- MAPK signaling pathway - yeast (map04011)

Genes in model organisms:
- Saccharomyces cerevisiae (budding yeast): RGA2, RGA1

Cross-references:
- COG: COG5422
- GO: 0005096

References:
- Chen GC et al. The LIM domain-containing Dbm1 GTPase-activating protein is required for normal cellular morphogenesis in Saccharomyces cerevisiae. Mol Cell Biol 16:1376-90 (1996) PMID:8657111
- Saito K et al. Transbilayer phospholipid flipping regulates Cdc42p signaling during polarized cell growth via Rga GTPase-activating proteins. Dev Cell 13:743-51 (2007) doi:10.1016/j.devcel.2007.09.014
